tryptophan degradation I (via anthranilate) (TRPCAT-PWY)

Organism: Pseudomonas aeruginosa PAO1
Source: PAMDB

Proteins:
kynureninase KynU (kynU, PA2080); kynurenine formamidase, KynB (kynB, PA2081)

Metabolites:
oxygen; L-tryptophan; N-formylkynurenine; formate; H2O; L-kynurenine; H+; L-alanine; anthranilate